Cytokines and inflammatory response
Canis familiaris pathway, WikiPathways WP1113
This pathway was inferred from Homo sapiens pathway WP530(r21794)] with a 81% conversion rate.
Classified as: inflammatory response pathway

See BioCarta version: http://www.biocarta.com/pathfiles/h_inflamPathway.asp

Converted to human by GenMAPP.org

How the pathway is wired (the order is not curated; it follows the arrows of the diagram):
1. (TRA, TRB) acts on the receptor TCR
2. (DLA-DRB1, DLA-DRA1) acts on antigen
3. Eos -> Eos
4. Tc -> Tc
5. Th -> Th
6. B Cell -> B Cell
7. B Cell -> Plasma Cell
8. Plasma Cell -> antibodies
9. T-helper -| IL2
10. T-helper -> Eos
11. T-helper -> Tc
12. T-helper -> Th
13. T-helper -> Lymphocyte Activated Killer Cells (LAK)
14. T-helper -> B Cell
15. T-helper -> B Cell + Plasma Cell
16. T-helper -> NK cell
17. T-helper -> Mast Cell
18. T-helper -> Hematopoietic Stem Cell
19. T-helper -> Macrophage
20. Hematopoietic Stem Cell -> Hematopoiesis
21. Macrophage -> T-helper
22. Macrophage -> Neutrophil
23. Macrophage -> Hematopoietic Stem Cell
24. Macrophage -> Hypothalamus (fever)
25. Macrophage -> Endothelial Cells
26. Macrophage -> Fibroblasts
27. T-helper -> T-helper
28. Endothelial Cells -> [Inflammatory Response]
29. Fibroblasts -> [Inflammatory Response]

Also drawn, without a connecting line: (IL1A, IL1B, IL6, IL10, CXCL1, IL12, IL15, IFN1@, IFNB1, TNF); (CXCL2, TNF); (TGFB1, PDGFA); (IL1B, IL1A, TNF); (TNF, CSF1, CSF2, CSF3); (IL1A, IL1B, IL6, IL11, IL12B); (IL3, IL4, IL10, IL13, IFNG, TNF, IFN1@); (IL2, IL12B, IL15); (IL2, IFNG, IL15); (IL3, IL6, IL7, CSF2); (IL3, IL4, IL10); (IL10, IL4); (IL3, IL5); (TGFB1, IL2, IL4, IL5, IL13, IFNG); TGFB1; IL2; IL4; IL6; CD4; IL1B; IL1A; TNF

Members (24): TNF, IL1B, IL1A, IL6, TGFB1, IL11, IL12B, CSF1, CSF2, CSF3, CD4, IL10, IL15, IFNB1, IL3, IL7, IL4, IL13, IFNG, IL2, IL5, PDGFA, DLA-DRB1, DLA-DRA

Linked pathways: Inflammatory Response
Diagram labels: Clonal expansion of T cells; MHC II
References:
- Kataoka T (2009) Chemical biology of inflammatory cytokine signaling. J Antibiot (Tokyo). PMID 19834513